ACOT13 (acyl-CoA thioesterase 13)
Signalling relations curated in SPIKE. Organism: Homo sapiens.

- Upstream: HNF4A regulates (effect not stated) ACOT13 by transcription regulation [Grigo 2008, PMID 18163890]
- Interacts with: MCC (Y2H) [PMID 17145710]; IKBKE (Y2H) [PMID 17145710, 17353931]; PRKRA (Y2H) [PMID 18624398]